MNXR135971: Phospholipase A2 (phosphatidylethanolamine, n-C18:1) (periplasm)

Reaction: phosphatidylethanolamine dioctadec-11-enoyl + H2O = octadecenoate + L-2-Lysophosphatidylethanolamine
Not balanced or not checked.
EC numbers: 3.1.1.4 (phospholipase A2)

The same reaction in each source database:
- ModelSEED rxn09157 (Phospholipase A2 (phosphatidylethanolamine, n-C18:1) (periplasm); PLIPA2E181pp; Phospholipase A2 (phosphatidylethanolamine, n-C18:1)): H2O + phosphatidylethanolamine dioctadec-11-enoyl = H+ + L-2-Lysophosphatidylethanolamine + octadecenoate
